sauvagine
Type: peptide

Targets:
1. CRF1 receptor [CRHR1] (agonist, full agonist; pKd 6.7-9.2; human; PMID 9326293, 15450949, 11123370, 8612563, 7477349, 9918582)
2. CRF2 receptor [CRHR2] (agonist, full agonist; pKd 7.6-9.3; human; PMID 15450949, 11123370)
3. CRF2 receptor [Crhr2] (agonist, full agonist; pKd 8.0-8.8; rat; PMID 8612563, 9918582)
4. CRF2 receptor [Crhr2] (agonist, full agonist; pKd 8.4-8.7; mouse; PMID 8612563, 7477349, 9918582)